elongin-B
KEGG ortholog K03873
Symbol: ELOB, TCEB2

## Pathways
* HIF-1 signaling pathway (map04066)
* Ubiquitin mediated proteolysis (map04120)
* Human immunodeficiency virus 1 infection (map05170)
* Pathways in cancer (map05200)
* Renal cell carcinoma (map05211)

## Functional classification
* KEGG Orthology (KO) > Brite Hierarchies > Protein families: genetic information processing > Ubiquitin system
* KEGG Orthology (KO) > Brite Hierarchies > Protein families: genetic information processing > DNA repair and recombination proteins
* Ubiquitin system > Ubiquitin ligases (E3) > Multi subunit type E3 > Cul2 complex > Adoptor protein
* Ubiquitin system > Ubiquitin ligases (E3) > Multi subunit type E3 > Cul5 complex > Adoptor protein
* DNA repair and recombination proteins > Eukaryotic type > SSBR (single strand breaks repair) > NER (nucleotide excision repair) > Other NER factors

## Genes in model organisms
* Homo sapiens (human): ELOB
* Mus musculus (house mouse): Elob
* Drosophila melanogaster (fruit fly): EloB
* Caenorhabditis elegans (nematode): elb-1
* Rattus norvegicus (rat): Elobl5, Elob-ps3, Elob-ps13, Elob-ps5, Elob-ps7, Elob-ps15, 134486081, 134486082, 134486083, 134486084, 134486085, Elobl7, Elobl6, Elob-ps8, Elob-ps14, Elob
* Danio rerio (zebrafish): elob

## References
* Mahrour N et al. Characterization of Cullin-box sequences that direct recruitment of Cul2-Rbx1 and Cul5-Rbx2 modules to Elongin BC-based ubiquitin ligases. J Biol Chem 283:8005-13 (2008) doi:10.1074/jbc.M706987200
* Garrett KP et al. Positive regulation of general transcription factor SIII by a tailed ubiquitin homolog. Proc Natl Acad Sci U S A 92:7172-6 (1995) PMID:7638163
